Curated lipid reactions of one Mus musculus enzyme (SwissLipids):

1. 1,2-diacyl-sn-glycero-3-phosphate + H2O => phosphate + 1,2-diacyl-sn-glycerol (RHEA:27430)

Name of this entry: Lpin1 (Phosphatidate phosphatase LPIN1, Q91ZP3), Mus musculus.